Organism: Homo sapiens
Source: PhosphoSitePlus regulatory sites

Modified sites with a known effect (3):
- S19 phosphorylation: EVCDERTsLMSAESP | function: molecular association, regulation | protein binding: AP1G1 (disrupted) | PMID 27293189
- S327 phosphorylation: DPEMEEDsYDSFGEP | domain Presenilin; Presenilin | function: protein stabilization | process: apoptosis, inhibited | note: Phosphorylation of Presenilin 2 inhibits its cleavage by caspase-3. | PMID 9990034
- S330 phosphorylation: MEEDSYDsFGEPSYP | domain Presenilin; Presenilin | function: protein stabilization | process: apoptosis, inhibited | note: Phosphorylation of Presenilin 2 inhibits its cleavage by caspase-3. | PMID 9990034

Protein: PSEN2 (presenilin 2)
Protein type: Cell surface; EC 3.4.23.-; Membrane protein, integral; Membrane protein, multi-pass; Protease
UniProt: P49810
